Protein: SRPK2 (SRSF protein kinase 2)
Species: Homo sapiens
Database: PhosphoSitePlus regulatory sites
Protein type: EC 2.7.11.1; KINASE; Kinase, protein; Protein kinase, CMGC; Protein kinase, Ser/Thr (non-receptor)
UniProt: P78362

Modified sites with a known effect (3):
- T492 phosphorylation: PSHDRSRtVSASSTG | function: molecular association, regulation; intracellular localization; enzymatic activity, induced | process: cell cycle regulation; transcription, altered | protein binding: 14-3-3 beta (induced); 14-3-3 epsilon (induced) | note: nuclear translocation of SRPK2 is blocked by 14-3-3 | PMID 19592491
- S494 phosphorylation: HDRSRTVsASSTGDL | function: intracellular localization | process: transcription, induced | note: transcription of genes involved in de novo lipid synthesis; nuclear translocation | PMID 29153836
- S497 phosphorylation: SRTVSASsTGDLPKA | function: intracellular localization; phosphorylation | process: transcription, induced | note: transcription of genes involved in de novo lipid synthesis; nuclear translocation; S494 phosphorylation by S6K1 primes S497 phosphorylation by CK1 | PMID 29153836
